MNXR183156: reaction in the MetaNetX namespace

Reaction: butanoyl-CoA + 7 malonyl-CoA + ACP = 7 CO2 + 3,5,7,9,11,13,15-Heptaoxo-octadecanoyl-[acp] + 7 CoA
Not balanced or not checked.
Compounds:
- butanoyl-CoA (MNXM1104300; chebi:57371), C25H38N7O17P3S, charge -4, SMILES CCCC(=O)SCCNC(=O)CCNC(=O)[C@H](O)C(C)(C)COP(=O)([O-])OP(=O)([O-])OC[C@H]1O[C@@H](N2C=NC3=C2N=CN=C3N)[C@H](O)[C@@H]1OP(=O)([O-])[O-]
- malonyl-CoA (MNXM1106093; chebi:57384), C24H33N7O19P3S, charge -5, SMILES CC(C)(COP(=O)([O-])OP(=O)([O-])OC[C@H]1O[C@@H](N2C=NC3=C2N=CN=C3N)[C@H](O)[C@@H]1OP(=O)([O-])[O-])[C@@H](O)C(=O)NCCC(=O)NCCSC(=O)CC(=O)[O-]
- ACP (MNXM740696; seedM:cpd11493)
- CO2 (MNXM13; chebi:16526), CO2, charge 0, SMILES O=C=O
- 3,5,7,9,11,13,15-Heptaoxo-octadecanoyl-[acp] (MNXM30021; chebi:31102), C18H21O8S*, charge 0, SMILES [*]SC(=O)CC(=O)CC(=O)CC(=O)CC(=O)CC(=O)CC(=O)CC(=O)CCC
- CoA (MNXM727276; chebi:57287), C21H32N7O16P3S, charge -4, SMILES CC(C)(COP(=O)([O-])OP(=O)([O-])OC[C@H]1O[C@@H](N2C=NC3=C2N=CN=C3N)[C@H](O)[C@@H]1OP(=O)([O-])[O-])[C@@H](O)C(=O)NCCC(=O)NCCS

The same reaction in each source database:
- ModelSEED rxn39740: 7 Malonyl-CoA + Butyryl-CoA + ACP = 7 CoA + 7 CO2 + 3,5,7,9,11,13,15-Heptaoxo-octadecanoyl-[acp]
